SMARCA1 (SNF2 related chromatin remodeling ATPase 1)
Homo sapiens, CollecTRI

Content: signed transcription factor to target gene interactions collected from curated and text-mined resources

Activated targets (1):
- CDKN2A (cyclin dependent kinase inhibitor 2A): ExTRI, TRRUST; PMID 14604992, 17026941

Repressed targets (2):
- ST7 (suppression of tumorigenicity 7): ExTRI, NTNU curated, SIGNOR; PMID 15485929
- CD44 (CD44 molecule (IN blood group)): ExTRI, TRRUST; PMID 11850839, 14604992

Targets with no sign in the literature, counted as activated by default (52):
- INO80 (INO80 complex ATPase subunit): ExTRI; PMID 24465003
- TTR (transthyretin): ExTRI; PMID 1730413
- LGALS1 (galectin 1): ExTRI; PMID 9094714
- PRL (prolactin): ExTRI, NTNU curated; PMID 21507896
- DNAH8 (dynein axonemal heavy chain 8): ExTRI; PMID 17043109, 17855369
- CEBPB (CCAAT enhancer binding protein beta): ExTRI; PMID 18358708
- NME1 (NME/NM23 nucleoside diphosphate kinase 1): ExTRI; PMID 14735469, 15485929
- MMP2 (matrix metallopeptidase 2): ExTRI; PMID 15317818
- MYOG (myogenin): ExTRI; PMID 15870273
- CHD1 (chromodomain helicase DNA binding protein 1): ExTRI; PMID 24465003
- KLK3 (kallikrein related peptidase 3): ExTRI; PMID 12775722
- PLK1 (polo like kinase 1): ExTRI; PMID 15105433
- POLR3E (RNA polymerase III subunit E): ExTRI; PMID 3545494
- ACOT8 (acyl-CoA thioesterase 8): ExTRI; PMID 11731483
- BGLAP (bone gamma-carboxyglutamate protein): ExTRI; PMID 16772287, 17272279
- SMARCB1 (SWI/SNF related BAF chromatin remodeling complex subunit B1): ExTRI; PMID 22544318
- CREBBP (CREB binding lysine acetyltransferase): ExTRI; PMID 17905638
- MCM7 (minichromosome maintenance complex component 7): ExTRI; PMID 11756540
- RIC8B (RIC8 guanine nucleotide exchange factor B): ExTRI; PMID 21606199, 24585571
- IL10 (interleukin 10): ExTRI; PMID 22336179
- MYOCD (myocardin): ExTRI; PMID 23339192
- HBB (hemoglobin subunit beta): ExTRI; PMID 10535918, 9778250
- EPO (erythropoietin): ExTRI; PMID 15347669
- BRCA1 (BRCA1 DNA repair associated): ExTRI; PMID 9032395
- CLC (Charcot-Leyden crystal galectin): ExTRI; PMID 10913168, 9528749
- CRYAB (crystallin alpha B): ExTRI; PMID 17723105
- TP53 (tumor protein p53): ExTRI; PMID 18303029
- IBSP (integrin binding sialoprotein): ExTRI; PMID 20682789
- CECR2 (CECR2 histone acetyl-lysine reader): ExTRI; PMID 22154806
- HMOX1 (heme oxygenase 1): ExTRI; PMID 16705163, 3284746, 3545494, 8005433, 8612772
- SMARCA4 (SWI/SNF related BAF chromatin remodeling complex subunit ATPase 4): ExTRI; PMID 17023429, 20015969, 23609547, 24285714
- GADD45A (growth arrest and DNA damage inducible alpha): ExTRI; PMID 9032395
- H2AZ1 (H2A.Z variant histone 1): ExTRI; PMID 11081628
- TDO2 (tryptophan 2,3-dioxygenase): ExTRI; PMID 16272140
- SMARCA1 (SNF2 related chromatin remodeling ATPase 1): ExTRI; PMID 11731483, 18243132
- PPARG (peroxisome proliferator activated receptor gamma): ExTRI, NTNU curated; PMID 15143161
- TYMS (thymidylate synthetase): ExTRI; PMID 17510060
- PRMT5 (protein arginine methyltransferase 5): ExTRI; PMID 17043109
- DNASE1 (deoxyribonuclease 1): ExTRI; PMID 9778250
- EPB42 (erythrocyte membrane protein band 4.2): ExTRI; PMID 16800816
- EN2 (engrailed homeobox 2): IntAct; PMID 14609955
- HSPA4 (heat shock protein family A (Hsp70) member 4): ExTRI; PMID 12782657
- DYNC1H1 (dynein cytoplasmic 1 heavy chain 1): ExTRI; PMID 9032395
- CDH1 (cadherin 1): ExTRI; PMID 24293408
- BIN1 (bridging integrator 1): ExTRI; PMID 22544318
- ISYNA1 (inositol-3-phosphate synthase 1): ExTRI; PMID 17681272, 18593569
- NHERF2 (NHERF family PDZ scaffold protein 2): ExTRI; PMID 9032395
- EN1 (engrailed homeobox 1): GEREDB, IntAct; PMID 14609955, 15310751
- OGA (O-GlcNAcase): ExTRI; PMID 17905638
- IGFBP2 (insulin like growth factor binding protein 2): ExTRI; PMID 9032395
- SMARCA2 (SWI/SNF related BAF chromatin remodeling complex subunit ATPase 2): ExTRI; PMID 17855369
- CDKN1C (cyclin dependent kinase inhibitor 1C): ExTRI; PMID 9032395
